iCstrKCNa01FB23 (BioModels MODEL2304270005): Monobactam biosynthesis
Organism: Corynebacterium striatum
2 reactions and 4 genes.

reaction | equation | compartment | EC | gene rule | PMID
ASPK: Aspartate kinase | L-Aspartate + ATP <-> 4-Phospho-L-aspartate + ADP | cytosol | 2.7.2.4 | WP_086892249 | -
SADT: Sulfate adenylyltransferase | ATP + H+ + Sulfate -> Adenosine 5'-phosphosulfate + Diphosphate | cytosol | 2.7.7.4 | WP_086891720 or (WP_086890628 and WP_086890629) | -

Genes: WP_086892249, WP_086891720, WP_086890628, WP_086890629